cobaltiprotoporphyrin
Mus musculus, Comparative Toxicogenomics Database, MeSH C007095

Cobaltiprotoporphyrin results in increased expression of mRNA:
- Atp5f1c, Cat, Cycs, Foxo1, Ptgs1, Ptgs2, Sod2 (PMID 24255720)
- Cyp2a5 (PMID 22859313)
- Hmox1 (PMID 14512878)
- Sirt1 (PMID 26026874)
- Zfp36 (PMID 24095726)

Cobaltiprotoporphyrin results in increased expression of protein:
- Cat, Foxo1, Ptgs2, Sod2 (PMID 24255720)
- Adipoq (PMID 18375438)
- Cyp2a5 (PMID 22859313)
- Hmox1 (PMID 10975858)
- Sirt1 (PMID 26026874)
- Sod1 (PMID 22461696)
- Vegfa (PMID 16200597)

Cobaltiprotoporphyrin affects the expression of protein:
- Ccl2, Ddit3, Il6, Nfkbia (PMID 23435964)
- Bcl2, Bcl2l1, Nfe2l2 (PMID 25171655)
- Hmox1 (PMID 22928017)

Cobaltiprotoporphyrin results in decreased expression of protein:
- Il1b, Il6, Tnf (PMID 18375438)
- Casp3 (PMID 15919478)
- Il4 (PMID 21444764)

Cobaltiprotoporphyrin affects the expression of:
- Cnr2, Hmox1, Nos1, Nos2, Oprm1 (PMID 23358127)

Cobaltiprotoporphyrin affects the expression of mRNA:
- Cxcl10, Il1b, Tnf (PMID 25171655)

Cobaltiprotoporphyrin affects the phosphorylation of protein:
- Akt1, Stat3 (PMID 25171655)

Cobaltiprotoporphyrin results in decreased expression of mRNA:
- Cyp2b10, Cyp3a11 (PMID 22859313)

Cobaltiprotoporphyrin affects the activity of protein:
- Casp3 (PMID 23435964)

Cobaltiprotoporphyrin affects the cleavage of protein:
- Casp3 (PMID 25171655)

Cobaltiprotoporphyrin results in increased activity of protein:
- Hmox1 (PMID 20338241)

Cobaltiprotoporphyrin results in increased expression of:
- Hmox1 (PMID 16200597)

Cobaltiprotoporphyrin binds to protein:
- Hpx (PMID 19039664)

Cobaltiprotoporphyrin results in increased secretion of protein:
- Il10 (PMID 21444764)

Cobaltiprotoporphyrin affects the susceptibility to protein:
- Il1b (PMID 15194409)

Cobaltiprotoporphyrin affects the localization of protein:
- Nfe2l2 (PMID 22859313)

Interactions in context:
- [SIRT1 gene mutant form co-treated with cobaltiprotoporphyrin] results in increased expression of ACACA mRNA (PMID 26026874)
- HMOX1 protein promotes the reaction [cobaltiprotoporphyrin results in increased expression of ADIPOQ protein] (PMID 18375438)
- 2-(4-morpholinyl)-8-phenyl-4H-1-benzopyran-4-one inhibits the reaction [cobaltiprotoporphyrin promotes the reaction [Lipopolysaccharides results in increased phosphorylation of AKT1 protein]] (PMID 25171655)
- cobaltiprotoporphyrin promotes the reaction [Lipopolysaccharides results in increased phosphorylation of AKT1 protein] (PMID 25171655)
- NFE2L2 protein affects the reaction [cobaltiprotoporphyrin affects the phosphorylation of AKT1 protein] (PMID 25171655)
- NFE2L2 protein affects the reaction [cobaltiprotoporphyrin affects the expression of BCL2 protein] (PMID 25171655)
- NFE2L2 protein affects the reaction [cobaltiprotoporphyrin affects the expression of BCL2L1 protein] (PMID 25171655)
- cobaltiprotoporphyrin inhibits the reaction [[Lipopolysaccharides co-treated with Galactosamine] results in increased activity of CASP3 protein] (PMID 14512878)
- cobaltiprotoporphyrin inhibits the reaction [TNF protein promotes the reaction [Galactosamine results in increased activity of CASP3 protein]] (PMID 14512878)
- NFE2L2 protein affects the reaction [cobaltiprotoporphyrin affects the cleavage of CASP3 protein] (PMID 25171655)
- FOXO1 mutant form inhibits the reaction [cobaltiprotoporphyrin results in increased expression of CAT mRNA] (PMID 24255720)
- FOXO1 mutant form inhibits the reaction [cobaltiprotoporphyrin results in increased expression of CAT protein] (PMID 24255720)
- 2-(4-morpholinyl)-8-phenyl-4H-1-benzopyran-4-one inhibits the reaction [cobaltiprotoporphyrin inhibits the reaction [Lipopolysaccharides results in increased expression of CCL2 mRNA]] (PMID 25171655)
- cobaltiprotoporphyrin inhibits the reaction [endotoxin, Escherichia coli results in increased expression of CCL2 protein] (PMID 22461696)
- cobaltiprotoporphyrin inhibits the reaction [Lipopolysaccharides results in increased expression of CCL2 mRNA] (PMID 25171655)
- cobaltiprotoporphyrin inhibits the reaction [Lipopolysaccharides results in increased expression of CCR7 mRNA] (PMID 33049506)
- [cobaltiprotoporphyrin binds to HPX protein] inhibits the reaction [Triethylenephosphoramide results in increased expression of CCS protein] (PMID 19039664)
- [cobaltiprotoporphyrin binds to HPX protein] which results in increased degradation of CCS protein (PMID 19039664)
- lactacystin inhibits the reaction [[cobaltiprotoporphyrin binds to HPX protein] which results in increased degradation of CCS protein] (PMID 19039664)
- cobaltiprotoporphyrin inhibits the reaction [Lipopolysaccharides results in increased expression of CD80 mRNA] (PMID 33049506)
- cobaltiprotoporphyrin inhibits the reaction [Lipopolysaccharides results in increased expression of CD83 mRNA] (PMID 33049506)
- cobaltiprotoporphyrin inhibits the reaction [Lipopolysaccharides results in increased expression of CD86 mRNA] (PMID 33049506)
- [LEPR protein affects the susceptibility to cobaltiprotoporphyrin] which affects the expression of CNR2 protein (PMID 29143802)
- cobaltiprotoporphyrin inhibits the reaction [COL2A1 protein results in increased expression of IL10 protein] (PMID 16200597)
- cobaltiprotoporphyrin inhibits the reaction [COL2A1 protein results in increased expression of IL2 protein] (PMID 16200597)
- cobaltiprotoporphyrin inhibits the reaction [COL2A1 protein results in increased expression of TNF protein] (PMID 16200597)
- cobaltiprotoporphyrin promotes the reaction [COL2A1 protein results in increased expression of VEGFA protein] (PMID 16200597)
- 2-(4-morpholinyl)-8-phenyl-4H-1-benzopyran-4-one inhibits the reaction [cobaltiprotoporphyrin inhibits the reaction [Lipopolysaccharides results in increased expression of CXCL10 mRNA]] (PMID 25171655)
- cobaltiprotoporphyrin inhibits the reaction [Ethanol promotes the reaction [Lipopolysaccharides results in increased expression of CXCL10 mRNA]] (PMID 20861358)
- cobaltiprotoporphyrin inhibits the reaction [Ethanol promotes the reaction [Lipopolysaccharides results in increased expression of CXCL10 protein]] (PMID 20861358)
- cobaltiprotoporphyrin inhibits the reaction [Ethanol results in increased expression of CXCL10 mRNA] (PMID 24946281)
- cobaltiprotoporphyrin inhibits the reaction [Lipopolysaccharides results in increased expression of CXCL10 mRNA] (PMID 20861358, 25171655)
- NFE2L2 protein affects the reaction [cobaltiprotoporphyrin affects the expression of CXCL10 mRNA] (PMID 25171655)
- FOXO1 mutant form inhibits the reaction [cobaltiprotoporphyrin results in increased expression of CYCS mRNA] (PMID 24255720)
- NFE2L2 gene mutant form inhibits the reaction [cobaltiprotoporphyrin results in increased expression of CYP2A5 mRNA] (PMID 22859313)
- [SIRT1 gene mutant form co-treated with cobaltiprotoporphyrin] results in increased expression of FASN mRNA (PMID 26026874)
- 2-(4-morpholinyl)-8-phenyl-4H-1-benzopyran-4-one inhibits the reaction [cobaltiprotoporphyrin inhibits the reaction [Lipopolysaccharides results in increased expression of FOXO1 protein]] (PMID 25171655)
- cobaltiprotoporphyrin inhibits the reaction [Lipopolysaccharides results in increased expression of FOXO1 protein] (PMID 25171655)
- cobaltiprotoporphyrin promotes the reaction [FOXO1 protein binds to HMOX1 promoter] (PMID 24255720)
- FOXO1 mutant form affects the reaction [cobaltiprotoporphyrin results in increased expression of SOD2 mRNA] (PMID 24255720)
- FOXO1 mutant form inhibits the reaction [cobaltiprotoporphyrin results in increased expression of HMOX1 mRNA] (PMID 24255720)
- FOXO1 mutant form inhibits the reaction [cobaltiprotoporphyrin results in increased expression of HMOX1 protein] (PMID 24255720)
- FOXO1 mutant form inhibits the reaction [cobaltiprotoporphyrin results in increased expression of PTGS1 mRNA] (PMID 24255720)
- FOXO1 mutant form inhibits the reaction [cobaltiprotoporphyrin results in increased expression of PTGS2 mRNA] (PMID 24255720)
- FOXO1 mutant form inhibits the reaction [cobaltiprotoporphyrin results in increased expression of PTGS2 protein] (PMID 24255720)
- FOXO1 mutant form inhibits the reaction [cobaltiprotoporphyrin results in increased expression of SOD2 protein] (PMID 24255720)
- NFE2L2 protein affects the reaction [cobaltiprotoporphyrin inhibits the reaction [Lipopolysaccharides results in increased expression of FOXO1 protein]] (PMID 25171655)
- Acetylcysteine inhibits the reaction [cobaltiprotoporphyrin results in increased expression of HMOX1 protein] (PMID 23942037)
- [cobaltiprotoporphyrin co-treated with Lipopolysaccharides] results in increased expression of HMOX1 protein (PMID 33049506)
- cobaltiprotoporphyrin inhibits the reaction [HMOX1 protein inhibits the reaction [TNF protein results in increased phosphorylation of RELA protein]] (PMID 19608869)
- cobaltiprotoporphyrin promotes the reaction [Lipopolysaccharides results in increased expression of HMOX1 protein] (PMID 25171655)
- [cobaltiprotoporphyrin results in increased activity of HMOX1 protein] which results in increased chemical synthesis of Biliverdine (PMID 26224716)
- Dioxolanes inhibits the reaction [cobaltiprotoporphyrin results in increased activity of HMOX1 protein] (PMID 20338241)
- Ethanol promotes the reaction [cobaltiprotoporphyrin results in increased expression of HMOX1 protein] (PMID 20861358)
- Galactosamine inhibits the reaction [cobaltiprotoporphyrin results in increased expression of HMOX1 mRNA] (PMID 14512878)
- HMOX1 gene mutant form results in decreased susceptibility to cobaltiprotoporphyrin (PMID 22461696)
- HMOX1 protein promotes the reaction [cobaltiprotoporphyrin results in decreased expression of IL1B protein] (PMID 18375438)
- HMOX1 protein promotes the reaction [cobaltiprotoporphyrin results in decreased expression of IL6 protein] (PMID 18375438)
- HMOX1 protein promotes the reaction [cobaltiprotoporphyrin results in decreased expression of TNF protein] (PMID 18375438)
- Imidazoles inhibits the reaction [cobaltiprotoporphyrin results in increased activity of HMOX1 protein] (PMID 20338241)
- [LEPR protein affects the susceptibility to cobaltiprotoporphyrin] which affects the expression of HMOX1 protein (PMID 29143802)
- NFE2L2 protein affects the reaction [cobaltiprotoporphyrin affects the expression of HMOX1 protein] (PMID 25171655)
- NFE2L2 protein affects the reaction [cobaltiprotoporphyrin promotes the reaction [Lipopolysaccharides results in increased expression of HMOX1 protein]] (PMID 25171655)
- tin protoporphyrin IX inhibits the reaction [cobaltiprotoporphyrin results in increased expression of HMOX1] (PMID 21198546)
- tin protoporphyrin IX inhibits the reaction [cobaltiprotoporphyrin results in increased expression of HMOX1 mRNA] (PMID 19168058)
- cobaltiprotoporphyrin inhibits the reaction [HMOX2 gene mutant form results in increased susceptibility to Streptozocin] (PMID 16524951)
- bathocuproine sulfonate inhibits the reaction [[cobaltiprotoporphyrin co-treated with HPX protein] affects the localization of MTF1 protein] (PMID 11213479)
- bathocuproine sulfonate inhibits the reaction [[cobaltiprotoporphyrin co-treated with HPX protein] results in increased expression of MTF1 mRNA] (PMID 11213479)
- [cobaltiprotoporphyrin binds to HPX protein] which results in increased expression of MT1 mRNA (PMID 12042074)
- [cobaltiprotoporphyrin binds to HPX protein] which results in increased expression of MT2 mRNA (PMID 12042074)
- [cobaltiprotoporphyrin co-treated with HPX protein] affects the activity of MT1 promoter (PMID 11213479)
- [cobaltiprotoporphyrin co-treated with HPX protein] affects the localization of MTF1 protein (PMID 11213479)
- [cobaltiprotoporphyrin co-treated with HPX protein] results in increased expression of MTF1 mRNA (PMID 11213479)
- hexamethylene bisacetamide promotes the reaction [[cobaltiprotoporphyrin binds to HPX protein] which results in increased expression of MT1 mRNA] (PMID 12042074)
- hexamethylene bisacetamide promotes the reaction [[cobaltiprotoporphyrin binds to HPX protein] which results in increased expression of MT2 mRNA] (PMID 12042074)
- cobaltiprotoporphyrin inhibits the reaction [Lipopolysaccharides results in increased expression of ICAM1 mRNA] (PMID 33049506)
- cobaltiprotoporphyrin inhibits the reaction [TNF protein results in increased expression of ICAM1 protein] (PMID 19608869)
- zinc protoporphyrin inhibits the reaction [cobaltiprotoporphyrin inhibits the reaction [TNF protein results in increased expression of ICAM1 protein]] (PMID 19608869)
- cobaltiprotoporphyrin inhibits the reaction [Ethanol promotes the reaction [Lipopolysaccharides results in increased expression of IFNB1 mRNA]] (PMID 20861358)
- cobaltiprotoporphyrin inhibits the reaction [Lipopolysaccharides results in increased expression of IFNB1 mRNA] (PMID 20861358)
- cobaltiprotoporphyrin inhibits the reaction [IFNG protein results in increased abundance of Dinoprostone] (PMID 23942037)
- cobaltiprotoporphyrin inhibits the reaction [IFNG protein results in increased abundance of Nitric Oxide] (PMID 22461696)
- cobaltiprotoporphyrin inhibits the reaction [IFNG protein results in increased abundance of Nitrites] (PMID 23942037)
- cobaltiprotoporphyrin inhibits the reaction [[Lipopolysaccharides co-treated with Galactosamine] results in increased expression of IFNG mRNA] (PMID 15486963)
- cobaltiprotoporphyrin inhibits the reaction [[Lipopolysaccharides co-treated with Galactosamine] results in increased expression of IFNG protein] (PMID 15486963)
- tin protoporphyrin IX inhibits the reaction [cobaltiprotoporphyrin inhibits the reaction [IFNG protein results in increased abundance of Nitrites]] (PMID 23942037)
- cobaltiprotoporphyrin inhibits the reaction [[Lipopolysaccharides co-treated with Galactosamine] results in increased expression of IL10 protein] (PMID 15486963)
- cobaltiprotoporphyrin inhibits the reaction [Lipopolysaccharides results in increased expression of IL12A mRNA] (PMID 33049506)
- cobaltiprotoporphyrin inhibits the reaction [Lipopolysaccharides results in increased expression of IL12B mRNA] (PMID 33049506)
- 2-(4-morpholinyl)-8-phenyl-4H-1-benzopyran-4-one inhibits the reaction [cobaltiprotoporphyrin inhibits the reaction [Lipopolysaccharides results in increased expression of IL1B mRNA]] (PMID 25171655)
- [cobaltiprotoporphyrin co-treated with IL1B protein] affects the susceptibility to Glucose (PMID 15194409)
- cobaltiprotoporphyrin inhibits the reaction [Dietary Fats results in increased expression of IL1B protein] (PMID 26026874)
- cobaltiprotoporphyrin inhibits the reaction [Lipopolysaccharides results in increased expression of IL1B mRNA] (PMID 25171655, 33049506)
- cobaltiprotoporphyrin inhibits the reaction [Lipopolysaccharides results in increased secretion of IL1B protein] (PMID 33049506)
- NFE2L2 protein affects the reaction [cobaltiprotoporphyrin affects the expression of IL1B mRNA] (PMID 25171655)
- NFE2L2 protein affects the reaction [cobaltiprotoporphyrin inhibits the reaction [Lipopolysaccharides results in increased expression of IL1B mRNA]] (PMID 25171655)
- cobaltiprotoporphyrin inhibits the reaction [Lipopolysaccharides results in increased expression of IL23A mRNA] (PMID 33049506)
- cobaltiprotoporphyrin inhibits the reaction [Lipopolysaccharides results in increased secretion of IL23A protein] (PMID 33049506)
- cobaltiprotoporphyrin inhibits the reaction [Dietary Fats results in increased expression of IL6 mRNA] (PMID 26026874)
- cobaltiprotoporphyrin inhibits the reaction [Dietary Fats results in increased expression of IL6 protein] (PMID 26026874)
- cobaltiprotoporphyrin inhibits the reaction [endotoxin, Escherichia coli results in increased expression of IL6 protein] (PMID 22461696)
- cobaltiprotoporphyrin inhibits the reaction [Ethanol results in increased expression of IL6 mRNA] (PMID 24946281)
- cobaltiprotoporphyrin inhibits the reaction [Indomethacin results in increased expression of IL6 protein] (PMID 21873894)
- cobaltiprotoporphyrin inhibits the reaction [[Lipopolysaccharides co-treated with Galactosamine] results in increased expression of IL6 protein] (PMID 15486963)
- cobaltiprotoporphyrin inhibits the reaction [Lipopolysaccharides results in increased expression of IL6 mRNA] (PMID 33049506)
- cobaltiprotoporphyrin inhibits the reaction [Lipopolysaccharides results in increased secretion of IL6 protein] (PMID 33049506)
- SIRT1 gene mutant form inhibits the reaction [cobaltiprotoporphyrin inhibits the reaction [Dietary Fats results in increased expression of IL6 mRNA]] (PMID 26026874)
- cobaltiprotoporphyrin inhibits the reaction [Methylprednisolone inhibits the reaction [Glucose results in increased secretion of INS1 protein]] (PMID 15919478)
- cobaltiprotoporphyrin inhibits the reaction [Ethanol results in increased expression of KRT18 protein modified form] (PMID 24946281)
- cobaltiprotoporphyrin inhibits the reaction [LEPR protein affects the expression of NQO1 protein] (PMID 29143802)
- cobaltiprotoporphyrin inhibits the reaction [LEPR protein affects the phosphorylation of MAPK8 protein] (PMID 29143802)
- LEPR protein affects the susceptibility to cobaltiprotoporphyrin (PMID 29143802)
- [Lipopolysaccharides co-treated with cobaltiprotoporphyrin] results in increased expression of NFE2L2 protein (PMID 25171655)
- NFE2L2 protein affects the reaction [cobaltiprotoporphyrin affects the expression of TNF mRNA] (PMID 25171655)
- NFE2L2 protein affects the reaction [cobaltiprotoporphyrin affects the phosphorylation of STAT3 protein] (PMID 25171655)
- NFE2L2 protein affects the reaction [cobaltiprotoporphyrin inhibits the reaction [Lipopolysaccharides results in increased expression of TLR4 protein]] (PMID 25171655)
- NFE2L2 protein affects the reaction [cobaltiprotoporphyrin inhibits the reaction [Lipopolysaccharides results in increased expression of TNF mRNA]] (PMID 25171655)
- cobaltiprotoporphyrin inhibits the reaction [TNF protein results in increased degradation of NFKBIA protein] (PMID 19608869)
- cobaltiprotoporphyrin inhibits the reaction [Lipopolysaccharides results in increased expression of NOS2 protein] (PMID 19497418)
- cobaltiprotoporphyrin inhibits the reaction [[Lipopolysaccharides results in increased expression of NOS2 protein] which results in increased chemical synthesis of Nitric Oxide] (PMID 21256160)
- cobaltiprotoporphyrin inhibits the reaction [lipoteichoic acid results in increased expression of NOS2 protein] (PMID 19497418, 23500011)
- cobaltiprotoporphyrin inhibits the reaction [Lipopolysaccharides results in increased expression of PTGS2 protein] (PMID 21256160)
- [SIRT1 gene mutant form co-treated with cobaltiprotoporphyrin] results in increased expression of PTPN1 mRNA (PMID 26026874)
- [SIRT1 gene mutant form co-treated with cobaltiprotoporphyrin] results in increased expression of PTPN1 protein (PMID 26026874)
- stannous mesoporphyrin inhibits the reaction [[SIRT1 gene mutant form co-treated with cobaltiprotoporphyrin] results in increased expression of PTPN1 protein] (PMID 26026874)
- cobaltiprotoporphyrin inhibits the reaction [TNF protein results in increased phosphorylation of and results in increased localization of and results in increased activity of RELA protein] (PMID 19608869)
- cobaltiprotoporphyrin inhibits the reaction [TNF protein results in increased phosphorylation of RELA protein] (PMID 19608869)
- zinc protoporphyrin inhibits the reaction [cobaltiprotoporphyrin inhibits the reaction [TNF protein results in increased phosphorylation of and results in increased localization of and results in increased activity of RELA protein]] (PMID 19608869)
- cobaltiprotoporphyrin inhibits the reaction [Ethanol results in increased expression of RIPK3 protein] (PMID 24946281)
- [SIRT1 gene mutant form co-treated with cobaltiprotoporphyrin] results in increased expression of SREBF1 mRNA (PMID 26026874)
- [SIRT1 gene mutant form co-treated with cobaltiprotoporphyrin] results in increased expression of SREBF1 protein (PMID 26026874)
- SIRT1 gene mutant form inhibits the reaction [cobaltiprotoporphyrin inhibits the reaction [Dietary Fats results in increased expression of TNF mRNA]] (PMID 26026874)
- SIRT1 gene mutant form results in decreased susceptibility to cobaltiprotoporphyrin (PMID 26026874)
- stannous mesoporphyrin inhibits the reaction [cobaltiprotoporphyrin results in increased expression of SIRT1 protein] (PMID 26026874)
- cobaltiprotoporphyrin inhibits the reaction [TNF protein results in increased phosphorylation of SRC protein] (PMID 19608869)
- STAT3 protein promotes the reaction [cobaltiprotoporphyrin results in increased expression of ZFP36 mRNA] (PMID 24095726)
- 2-(4-morpholinyl)-8-phenyl-4H-1-benzopyran-4-one inhibits the reaction [cobaltiprotoporphyrin inhibits the reaction [Lipopolysaccharides results in increased expression of TLR4 protein]] (PMID 25171655)
- cobaltiprotoporphyrin inhibits the reaction [Ethanol results in increased expression of TLR4 mRNA] (PMID 24946281)
- cobaltiprotoporphyrin inhibits the reaction [Lipopolysaccharides results in increased expression of TLR4 protein] (PMID 25171655)
- 2-(4-morpholinyl)-8-phenyl-4H-1-benzopyran-4-one inhibits the reaction [cobaltiprotoporphyrin inhibits the reaction [Lipopolysaccharides results in increased expression of TNF mRNA]] (PMID 25171655)
- cobaltiprotoporphyrin inhibits the reaction [Dietary Fats results in increased expression of TNF mRNA] (PMID 26026874)
- cobaltiprotoporphyrin inhibits the reaction [Dietary Fats results in increased expression of TNF protein] (PMID 26026874)
- cobaltiprotoporphyrin inhibits the reaction [endotoxin, Escherichia coli results in increased expression of TNF protein] (PMID 22461696)
- cobaltiprotoporphyrin inhibits the reaction [Ethanol promotes the reaction [Lipopolysaccharides results in increased expression of TNF mRNA]] (PMID 20052772)
- cobaltiprotoporphyrin inhibits the reaction [Ethanol results in increased expression of TNF mRNA] (PMID 24946281)
- cobaltiprotoporphyrin inhibits the reaction [Indomethacin results in increased expression of TNF protein] (PMID 21873894)
- cobaltiprotoporphyrin inhibits the reaction [[Lipopolysaccharides co-treated with Galactosamine] results in increased expression of TNF mRNA] (PMID 15486963)
- cobaltiprotoporphyrin inhibits the reaction [[Lipopolysaccharides co-treated with Galactosamine] results in increased expression of TNF protein] (PMID 15486963)
- cobaltiprotoporphyrin inhibits the reaction [Lipopolysaccharides results in increased expression of TNF mRNA] (PMID 25171655, 33049506)
- cobaltiprotoporphyrin inhibits the reaction [Lipopolysaccharides results in increased expression of TNF protein] (PMID 21256160)
- cobaltiprotoporphyrin inhibits the reaction [Lipopolysaccharides results in increased secretion of TNF protein] (PMID 33049506)
- cobaltiprotoporphyrin inhibits the reaction [TNF protein results in increased expression of VCAM1 protein] (PMID 19608869)
- zinc protoporphyrin inhibits the reaction [cobaltiprotoporphyrin inhibits the reaction [TNF protein results in increased expression of VCAM1 protein]] (PMID 19608869)
- zinc protoporphyrin inhibits the reaction [cobaltiprotoporphyrin results in increased expression of ZFP36 mRNA] (PMID 24095726)

Effects on cell and tissue processes:
- cobaltiprotoporphyrin affects apoptotic process, in Liver (PMID 25171655)
- cobaltiprotoporphyrin affects apoptotic process, in Hepatocytes (PMID 23435964)
- cobaltiprotoporphyrin inhibits the reaction [Carboplatin results in increased apoptotic process], in Kidney (PMID 21198546)
- NFE2L2 protein affects the reaction [cobaltiprotoporphyrin affects apoptotic process], in Liver (PMID 25171655)
- tin protoporphyrin IX inhibits the reaction [cobaltiprotoporphyrin inhibits the reaction [Carboplatin results in increased apoptotic process]], in Kidney (PMID 21198546)
- 1,1-dimethylbutyl-1-deoxy-Delta(9)-THC promotes the reaction [cobaltiprotoporphyrin inhibits the reaction [LEPR protein affects behavioral response to pain]] (PMID 29143802)
- cobaltiprotoporphyrin inhibits the reaction [LEPR protein affects behavioral response to pain] (PMID 29143802)
- JHW 015 promotes the reaction [cobaltiprotoporphyrin inhibits the reaction [LEPR protein affects behavioral response to pain]] (PMID 29143802)
- cobaltiprotoporphyrin results in increased biological process involved in interaction with host, in Macrophages, Peritoneal, Cells, Cultured (PMID 22461696)
- cobaltiprotoporphyrin affects cell population proliferation, in Hepatocytes (PMID 23435964)
- cobaltiprotoporphyrin promotes the reaction [Hemin results in increased heme catabolic process], in Microglia, Cell Line (PMID 23942037)
- cobaltiprotoporphyrin promotes the reaction [[Hemin results in increased heme catabolic process] which results in increased abundance of Bilirubin], in Microglia, Cell Line (PMID 23942037)
- cobaltiprotoporphyrin results in increased heme catabolic process, in Microglia, Cell Line (PMID 23942037)
- [cobaltiprotoporphyrin results in increased heme catabolic process] which results in increased abundance of Bilirubin, in Microglia, Cell Line (PMID 23942037)
- cobaltiprotoporphyrin results in decreased induction by symbiont of defense-related host reactive oxygen species production, in Macrophages, Peritoneal, Cells, Cultured (PMID 22461696)
- cobaltiprotoporphyrin inhibits the reaction [Ethanol results in increased lipid oxidation], in Liver (PMID 24946281)
- cobaltiprotoporphyrin inhibits the reaction [Lipopolysaccharides affects nitric oxide production involved in inflammatory response], in Microglia, Cell Line (PMID 24859013)
- cobaltiprotoporphyrin results in decreased positive regulation by symbiont of host inflammatory response, in Macrophages, Peritoneal, Cells, Cultured (PMID 22461696)
- cobaltiprotoporphyrin inhibits the reaction [Ethanol results in increased positive regulation of apoptotic process], in Liver (PMID 24946281)
- cobaltiprotoporphyrin inhibits the reaction [Ethanol promotes the reaction [TNF protein results in increased positive regulation of necroptotic process]], in Hepatocytes, Cells, Cultured (PMID 24946281)
- cobaltiprotoporphyrin inhibits the reaction [Indomethacin results in increased positive regulation of neutrophil activation], in Stomach (PMID 21873894)
- cobaltiprotoporphyrin inhibits the reaction [endotoxin, Escherichia coli results in increased positive regulation of nitric oxide biosynthetic process], in Macrophages, Peritoneal, Cells, Cultured (PMID 22461696)
- cobaltiprotoporphyrin inhibits the reaction [Lipopolysaccharides results in increased positive regulation of nitric oxide biosynthetic process], in Microglia, Cell Line (PMID 23542513, 23942037)
- cobaltiprotoporphyrin results in decreased positive regulation of reactive oxygen species biosynthetic process, in Hepatocytes, Cells, Cultured (PMID 26026874)
- SIRT1 gene mutant form inhibits the reaction [cobaltiprotoporphyrin results in decreased positive regulation of reactive oxygen species biosynthetic process], in Hepatocytes, Cells, Cultured (PMID 26026874)
- cobaltiprotoporphyrin inhibits the reaction [Lipopolysaccharides affects prostaglandin production involved in inflammatory response], in Microglia, Cell Line (PMID 24859013)
- cobaltiprotoporphyrin results in decreased reactive oxygen species metabolic process, in Hepatocytes, Cells, Cultured (PMID 24255720)
- FOXO1 mutant form inhibits the reaction [cobaltiprotoporphyrin results in decreased reactive oxygen species metabolic process], in Hepatocytes, Cells, Cultured (PMID 24255720)
